Reaction: 3-hydroxypropanoyl-CoA + NADP(+) = NADPH + 3-oxopropionyl-CoA
Not balanced or not checked.
Compounds:
- 3-hydroxypropanoyl-CoA (MNXM1363894; chebi:58528), C24H36N7O18P3S, charge -4, SMILES CC(C)(COP(=O)([O-])OP(=O)([O-])OC[C@H]1O[C@@H](N2C=NC3=C2N=CN=C3N)[C@H](O)[C@@H]1OP(=O)([O-])[O-])[C@@H](O)C(=O)NCCC(=O)NCCSC(=O)CCO
- NADP(+) (MNXM5; chebi:58349), C21H25N7O17P3, charge -3, SMILES NC(=O)C1=CC=C[N+]([C@@H]2O[C@H](COP(=O)([O-])OP(=O)([O-])OC[C@H]3O[C@@H](N4C=NC5=C4N=CN=C5N)[C@H](OP(=O)([O-])[O-])[C@@H]3O)[C@@H](O)[C@H]2O)=C1
- NADPH (MNXM738702; chebi:57783), C21H26N7O17P3, charge -4, SMILES NC(=O)C1=CN([C@@H]2O[C@H](COP(=O)([O-])OP(=O)([O-])OC[C@H]3O[C@@H](N4C=NC5=C4N=CN=C5N)[C@H](OP(=O)([O-])[O-])[C@@H]3O)[C@@H](O)[C@H]2O)C=CC1
- 3-oxopropionyl-CoA (MNXM738988; biggM:3opcoa)

The same reaction in each source database:
- BiGG: Nicotinamide adenine dinucleotide phosphate + 3-Hydroxypropionyl-CoA = H+ + Nicotinamide adenine dinucleotide phosphate - reduced + 3-oxopropionyl-CoA

Names: 3-hydroxypropionyl-CoA:NADP+ oxidoreductase
EC numbers: 1.1.1.-
Source identifiers: BiGG HPCOR
MetaNetX MNXR145235
